Reaction: 2 AH2 (MNXM1102421) + (R)-pantothenate (MNXM1371612) = pantothenol (MNXM1372052) + 2 A (MNXM35) + H2O (WATER)
Not balanced or not checked.

The same reaction in each source database:
- ModelSEED: PAN + 2 AH2 = H2O + Pantol + 2 A

Names: R03927

Source identifiers: ModelSEED rxn11582
MetaNetX MNXR136694
